Glycine biosynthesis in Aromatoleum aromaticum (strain DSM 19018 / LMG 30748 / EbN1) (Azoarcus sp. (strain EbN1))

Class: Amino-acid biosynthesis

Sub-pathway: glycine from L-serine
Step 1 of 1: Serine hydroxymethyltransferase, gene glyA (AZOSEA05480), UniProt Q5P7P1, EC 2.1.2.1
  (6R)-5,10-methylene-5,6,7,8-tetrahydrofolate + glycine + H2O = (6S)-5,6,7,8-tetrahydrofolate + L-serine [RHEA:15481]
  Cofactors: pyridoxal 5'-phosphate
  Location: Cytoplasm
  Evidence for the pathway: by sequence model
